Inflammasome NLRP3 Potentially Links Obesity-Associated Low-Grade Systemic Inflammation and Insulin Resistance with Alzheimer’s Disease
Inflammasome NLRP3 Potentially Links Obesity-Associated Low-Grade Systemic Inflammation and Insulin Resistance with Alzheimer’s Disease. Anna Litwiniuk, et al. Int J Mol Sci. 2021 Jun;22(11):5603. PMC8198882, F1

Scheme of the insulin signal transduction pathways. Insulin acts on target cells through its specific insulin membrane receptor (IR). IR consists of two α subunits located outside the cell membrane and two β subunits anchored to the cell membrane. Activation of the IR causes autophosphorylation of the β subunits, which recruit the next cellular proteins. Insulin activates two major signal transduction pathways: the PI3K-PKB/Akt-dependent pathway and the MAPK (mitogen-activated protein kinase) kinase pathway.

Possible Homo sapiens genes, matched automatically to the figure's text: MTOR, RICTOR, RHEB, FOXO1
Possible Mus musculus genes, matched automatically to the figure's text: ras, Mtor, Rictor, Rheb, Foxo1
